Organism: Homo sapiens

Complexes listed under this subunit:
1. Rot2p/Gtb1p complex: GAA, [this subunit], GANAB, GANC, GNPTG [Compleat; PMID 16373354]
2. Glucosidase 2: [this subunit], GANAB [Compleat, ComplexPortal, PDB, hu.MAP, hu.MAP3; PMID 14755292, 8910335, 10929008; PDB:8emr, PDB:8d43]

Subunit: PRKCSH